# IGF2 overexpression
KEGG variant 3481v1, Homo sapiens
Type: Gain of function
Gene: IGF2  insulin-like growth factor 2 isoform 1 preproprotein

## Variations
overexpression

## Networks
ERK signaling (cancer) (nt06210)
PI3K signaling (cancer) (nt06214)
Hepatocellular carcinoma (nt06263)
MAPK signaling (nt06526)
PI3K signaling (nt06530)

## Diseases
Hepatocellular carcinoma (H00048)

## References
Whittaker S et al. The role of signaling pathways in the development and treatment of hepatocellular carcinoma. Oncogene 29:4989-5005 (2010) doi:10.1038/onc.2010.236
Alexia C et al. An evaluation of the role of insulin-like growth factors (IGF) and of type-I IGF receptor signalling in hepatocarcinogenesis and in the resistance of hepatocarcinoma cells against drug-induced apoptosis. Biochem Pharmacol 68:1003-15 (2004) doi:10.1016/j.bcp.2004.05.029
Minguez B et al. Pathogenesis of hepatocellular carcinoma and molecular therapies. Curr Opin Gastroenterol 25:186-94 (2009) doi:10.1097/MOG.0b013e32832962a1
